Lysine - Vibrionales
Vibrionales, RegPrecise 3

Biological process: Lysine biosynthesis
Effector: Lysine
Regulator family: RF00168
Regulator type: RNA regulatory element
Genomes: Vibrio vulnificus CMCP6 (2 genes); Vibrio parahaemolyticus RIMD 2210633 (2 genes); Vibrio cholerae O1 biovar eltor str. N16961 (3 genes); Photobacterium profundum SS9 (3 genes); Vibrio fischeri ES114 (2 genes); Vibrio angustum S14 (3 genes); Vibrio salmonicida LFI1238 (1 genes); Vibrio shilonii AK1 (2 genes); Vibrio splendidus LGP32 (2 genes); Vibrio harveyi ATCC BAA-1116 (2 genes)

Regulated gene orthologs, most conserved first:
- lysW (Predicted lysine transporter, NhaC family): 10 of 10 genomes (VV1_2922, VP1134, VC1131, PBPRA1083, VF_1630, VAS14_17901, VSAL_I2144, VSAK1_00180, VS_2027, VIBHAR_01828)
- lysC (Aspartokinase (EC 2.7.2.4)): 9 of 10 genomes (VV1_1424, VP2715, VC0391, PBPRA3293, VF_0338, VAS14_19431, VSAK1_13886, VS_0316, VIBHAR_03711)
- lysW2 (Predicted lysine transporter, NhaC family): 3 of 10 genomes (VCA0213, PBPRA2736, VAS14_04198)
